Organism: Homo sapiens
Source: CollecTRI2
Regulator class: candidate transcription cofactor
Content: signed links from curated resources and from text mining of abstracts (ExTRI2); counts in brackets are statements of an increase or a decrease

Activated targets (3):
- RUNX2 (RUNX family transcription factor 2): ExTRI2; PMID 30690781
- BGLAP (bone gamma-carboxyglutamate protein): ExTRI2; PMID 30690781
- SPP1 (secreted phosphoprotein 1): ExTRI2; PMID 30690781

Repressed targets (3):
- GMNN (geminin DNA replication inhibitor): ExTRI2; PMID 23207902
- HOXB4 (homeobox B4): ExTRI2 (1 up, 3 down); PMID 23207902
- HOXA9 (homeobox A9): ExTRI2 (1 up, 3 down); PMID 23207902

Regulator: SCMH1 (Scm polycomb group protein homolog 1)
